Pathway figure: Mast Cells Mobilize Myeloid-Derived Suppressor Cells and Treg Cells in Tumor Microenvironment via IL-17 Pathway in Murine Hepatocarcinoma Model
Paper: Mast Cells Mobilize Myeloid-Derived Suppressor Cells and Treg Cells in Tumor Microenvironment via IL-17 Pathway in Murine Hepatocarcinoma Model. Zhuoshun Yang, et al. PLoS One. 2010;5(1):e8922. PMC2811741, F7
Candidate Homo sapiens genes, from OCR of the figure and alias matching: CCL22, CCL2, MMP9

Caption: Under the guidance of SCF/c-kit signaling, mast cells migrate to and are activated in tumor microenvironment; the activated mast cells release a panel of factors, leading to CCL2 production and IL-17 upregulation in MDSCs; CCL2 signaling recruits more MDSCs, leading to more IL-17 production; IL-17 strengthens tumor inflammatory microenvironment, leading to the upregulation of IL-9, IL-10, IL-13, CCL17, CCL22, CD39 and CD73; IL-10 and IL-13 induce arginase 1 expression by MDSCs; CCL17 and CCL22 attract the migration of Treg cells; CD39 and CD73 enhance suppressor function of Treg cells; IL-9 produced by Treg cells maintains the survival of mast cells; MDSCs release active MMP9, through which soluble SCF is generated, thus further facilitating the migration and activation of mast cells.
